Pathway figure: Repurposing the Killing Machine: Non-canonical Roles of the Cell Death Apparatus in Caenorhabditis elegans Neurons
Paper: Repurposing the Killing Machine: Non-canonical Roles of the Cell Death Apparatus in Caenorhabditis elegans Neurons. Karen Juanez, et al. Front Cell Dev Biol. 2022;10:825124. PMC8882910, F4
Candidate Caenorhabditis elegans genes, from OCR of the figure and alias matching: crt-1, dlk-1, ced-4, ced-3, ced-2, ced-12, ced-5, ced-10, nrf-5, ced-1, ina-1, ced-6, ced-7, ttr-11, ttr-52, psr-1, eff-1

Caption: Conceptual model of the molecular regulation of axon regeneration at the transection site by apoptotic genes. (A) Schematic of axon regeneration steps following injury; regrowth, recognition, and fusion (B) Axon Regeneration Initiation: CRT-1-dependent calcium release following injury leads to local activation of CED-4/Apaf-1 and subsequent activation of CED-3/caspase and DLK-1 to initiate filopodia extension. CED-7/ABC transporter function is also promoted by CED-3/caspase leading to PtdSer exposure. INA-1/PAT-3 may recognize PtdSer via TTR-11 leading to the activation of the CED-2/CrkII-CED-5/Dock180/CED-12 Elmo signaling module which in turn activates CED-10/Rac GTPase. Axon Regeneration-Fusion: PSR-1 functions cell autonomously in regenerating neuron through a pathway involving TTR-52/transthyretin, NRF-5, CED-7/ABC transporter and CED-6/GULP to promote axonal fusion, a late step of regeneration. Fusion also involves EFF-1 accumulation at the cut site of the axon mediating fusion of distal and proximal process. For simplicity, all regeneration steps are shown at one proximal-distal segment junction following injury.
